2'-deoxymugineic acid phytosiderophore biosynthesis

Source: MetaCyc pathway diagram

Identifier: PWY-5912

Processes:
1. 3 SAM => L-nicotianamine + 3 S-methyl-5'-thioadenosine + 3 H+
   catalysed by: 010938; nicotianamine synthase; nicotianamine synthase 3; nicotianamine synthase 1
2. L-nicotianamine + 2-oxoglutarate => glu + 3''-deamino-3''-oxonicotianamine
   catalysed by: P0543C11.29; nicotianamine aminotransferase B; nicotianamine aminotransferase A
3. NAD(P)H + H+ + 3''-deamino-3''-oxonicotianamine => 2'-deoxymugineate + NAD(P)+
4. ATP + H2O + met => phosphate + diphosphate + SAM
   catalysed by: MetK (needs or is activated by K+, Mg2+); methionine adenosyltransferase (inhibited by diphosphate, SAM); methionine adenosyltransferase [cytoplasm] (needs or is activated by K+ [cytoplasm], ammonium [cytoplasm], Mn2+ [cytoplasm], Co2+ [cytoplasm], Mg2+ [cytoplasm]) (inhibited by SAM [cytoplasm], cycloleucine [cytoplasm], L-ethionine [cytoplasm], GTP [cytoplasm], CTP [cytoplasm], phosphate [cytoplasm], ADP [cytoplasm], diphosphate [cytoplasm], triphosphate [cytoplasm]); MetK; MetK (needs or is activated by Mg2+, K+) (inhibited by adenylyl-imidodiphosphate, UO2+, diphosphate, L-norleucine, phosphate, 3-(sulfanylcarbamoyl)-L-alanine, SAM, diimidotriphosphate, triphosphate); Sam2; Sam1 (needs or is activated by SAM, Mg2+, K+) (inhibited by trifluoromethionine, cycloleucine, (2S,4Z)-2-aminohex-4-enoate, SAM, GTP, diphosphate, triphosphate, (2S)-2-aminohex-4-ynoate); SAMS2; Sam-1
